TYW3 (SGD:S000003018)
Organism: Saccharomyces cerevisiae S288C
Type: Gene Ontology causal activity model

Annotated activities:
- TYW3 acts in wybutosine biosynthetic process [mutant phenotype: PMID 16642040]
- TYW3 acts in tRNA methylation [direct assay: PMID 16642040]
- TYW3 has tRNA methyltransferase activity [direct assay: PMID 16642040]
Other statements:
- TYW3 has no recorded location [no data found: GO_REF:0000015]